Adenosylcobalamin biosynthesis in Pyrobaculum islandicum (strain DSM 4184 / JCM 9189 / GEO3)

Class: Cofactor biosynthesis

Sub-pathway: adenosylcobalamin from cob(II)yrinate a,c-diamide
Step 7 of 7: Adenosylcobinamide-GDP ribazoletransferase, gene cobS (Pisl_1370), UniProt A1RUA0, EC 2.7.8.26
  alpha-ribazole + adenosylcob(III)inamide-GDP = adenosylcob(III)alamin + GMP + H(+) [RHEA:16049]
  alpha-ribazole 5'-phosphate + adenosylcob(III)inamide-GDP = adenosylcob(III)alamin 5'-phosphate + GMP + H(+) [RHEA:23560]
  Cofactors: Mg(2+)
  Location: Cell membrane; Multi-pass membrane protein
  Evidence for the pathway: by sequence model
